Various types of N-glycan biosynthesis in Kluyveromyces lactis NRRL Y-1140
Subsystem of OptFlux repository model iOD907, a genome-scale metabolic model of Kluyveromyces lactis NRRL Y-1140. It holds 2 reactions and 2 genes.

1. R06722 C3 (H2O+G00011<=>D-Mannose+G10694), EC 3.2.1.113
   C00001 H2O + G00011 <-> G10694 + C00159 D-Mannose  (cytoplasmic)
   Genes: MNS1_KLULA_KLLA0B04356g

2. R08599 C3 (GDP-D-mannose+G10694<=>GDP+G01813), EC 2.4.1.232
   G10614_GDP-D-mannose + G10694 <-> G01813 + G10620_GDP  (cytoplasmic)
   Genes: OCH1A_KLULA_KLLA0F22220g

Genes: MNS1_KLULA_KLLA0B04356g, OCH1A_KLULA_KLLA0F22220g